Caption: Partial scheme of phenol biosynthetic pathway. Genes differentially expressed (DEGs) along the pathway in turning purple (TP) vs mature green (GM) drupes of ‘Carolea’ populations growing at different meters above sea level (masl).are showed in the boxes. The grids on the left of each box indicate the expression pattern detected through transcriptomic analysis in the drupes of ‘Carolea’ populations growing at different meters above sea level (masl)
Paper: Changes in gene expression and metabolic profile of drupes of Olea europaea L. cv Carolea in relation to maturation stage and cultivation area. Leonardo Bruno, et al. BMC Plant Biol. 2019;19:428. PMC6796363, F6
Pathway figure: Partial scheme of phenol biosynthetic pathway
